Causal activity model. Organism: Rattus norvegicus.

1. activity of Slc6a17 [PMID 19147495]
   part of: L-glutamine transport [PMID 19147495]
2. proline:sodium symporter activity, enabled by Slc6a17 [PMID 19147495]
3. L-glutamine:sodium symporter activity, enabled by Slc6a17 [PMID 19147495]
4. solute:sodium symporter activity, enabled by Slc6a17 [PMID 19147495]
5. L-proline transmembrane transporter activity, enabled by Slc6a17 [PMID 18768736]
6. glycine transmembrane transporter activity, enabled by Slc6a17 [PMID 18768736]
7. L-leucine transmembrane transporter activity, enabled by Slc6a17 [PMID 18768736]
8. L-alanine transmembrane transporter activity, enabled by Slc6a17 [PMID 18768736]
Other statements:
- Slc6a17 (active in synaptic vesicle membrane) [PMID 18768736]
- Slc6a17 (active in synaptic vesicle) [PMID 19147495]

Gene products: Slc6a17

Model: PMID:19147495 Slc6a17 Rnor